Increase, Mutations
Key event 185, AOP-Wiki

Level of organisation: Molecular
Component: process mutation (D009154), object deoxyribonucleic acid (CHEBI:16991), action increased
Upstream events: Inadequate DNA repair; Alkylation, DNA; Deposition of Energy; Increase, DNA strand breaks; Increase, DNA damage; Increase, Cell Proliferation (Epithelial Cells); Increase, Oxidative DNA damage; Bulky DNA adducts, increase
Downstream events: Increase, Heritable mutations in offspring; Increase, Cancer; Increase, lung cancer; Increase, Cell Proliferation; Increase, Cell Proliferation (Epithelial Cells); Increased microRNA expression
Taxa (evidence): Mus musculus (high), medaka (moderate), rat (high), Homo sapiens (moderate)
Life stages: All life stages (high)
Sex: Unspecific (high)

Part of:
- Alkylation of DNA in male pre-meiotic germ cells leading to heritable mutations (AOP 15, as key event)
- Alkylation of DNA leading to cancer 1 (AOP 139, as key event)
- Alkylation of DNA leading to cancer 2 (AOP 141, as key event)
- Deposition of energy leading to lung cancer (AOP 272, as key event)
- Increased DNA damage leading to increased risk of breast cancer (AOP 293, as adverse outcome)
- Increased reactive oxygen and nitrogen species (RONS) leading to increased risk of breast cancer (AOP 294, as adverse outcome)
- Oxidative DNA damage leading to chromosomal aberrations and mutations (AOP 296, as adverse outcome)
- Bulky DNA adducts leading to mutations (AOP 397, as adverse outcome)
- DNA damage and mutations leading to Metastatic Breast Cancer (AOP 443, as key event)
- Deposition of energy leading to occurrence of cataracts (AOP 478, as key event)
- Bulky DNA adducts leading to chromosomal aberrations and mutations (AOP 644, as adverse outcome)

How it works:
A mutation is a change in DNA sequence. Mutations can thus alter the coding sequence of genes, potentially leading to malformed or truncated proteins. Mutations can also occur in promoter regions, splice junctions, non-coding RNA, DNA segments, and other functional locations in the genome. These mutations can lead to various downstream consequences, including alterations in gene expression. There are several different types of mutations including missense, nonsense, insertion, deletion, duplication, and frameshift mutations, all of which can impact the genome and its expression in unique ways.
Missense mutations are the substitution of one base in the codon with another. This change is significant because the three bases in a codon code for a specific amino acid and the new combination may signal for a different amino acid to be formed. Nonsense mutations also result from changes to the codon bases, but in this case, they cause the generation of a stop codon in the DNA strand where there previously was not one. This stop codon takes the place of a normal coding triplet, preventing its translation into an amino acid. This will cause the translation of the strand to prematurely stop. Both missense and nonsense mutations can result from substitutions, insertions, or deletions of bases (Chakarov et al. 2014).
Insertion and deletion mutations are the addition and removal of bases from the strand, respectively. These often accompany a frameshift mutation, as the alteration in the number of bases in the strand causes the frame of the base reader to shift by the added or reduced number, altering the amino acids that are produced if that number is not devisable by three. Codons come in specific orders, sectioned into groups of three. When the boundaries of which three bases are included in one group are changed, this can change the whole transcriptional output of the strand (Chakaroy et al. 2014).
Mutations can be propagated to daughter cells upon cellular replication. Mutations in stem cells (versus terminally differentiated non-replicating cells) are the most concerning, as these will persist in the organism. The consequence of the mutation, and thus the fate of the cell, depends on the location (e.g., coding versus non-coding) and the type (e.g., nonsense versus silent) of mutation.
Mutations can occur in somatic cells or germ cells (sperm or egg).

How it is measured or detected:
Mutations can be measured using a variety of both OECD and non-OECD mutagenicity tests. Listed below are common methods for detecting the KE, however there may be other comparable methods that are not listed.
Somatic cells: The Salmonella mutagenicity test (Ames Test) is generally used as part of a first tier screen to determine if a chemical can cause gene mutations. This well-established test has an OECD test guideline (OECD TG 471, 2020). A variety of bacterial strains are used, in the presence and absence of a metabolic activation system (e.g., rat liver microsomal S9 fraction), to determine the mutagenic potency of chemicals by dose-response analysis. A full description is found in Test No. 471: Bacterial Reverse Mutation Test (OECD, 2016).
A variety of in vitro mammalian cell gene mutation tests are described in OECD’s Test Guidelines 476 (2016) and 490 (2015). TG 476 (2016) is used to identify substances that induce gene mutations at the hprt (hypoxanthine-guanine phosphoribosyl transferase) gene, or the transgenic xprt (xanthine-guanine phosphoribosyl transferase) reporter locus. The most commonly used cells for the HPRT test include the CHO, CHL and V79 lines of Chinese hamster cells, L5178Y mouse lymphoma cells, and TK6 human lymphoblastoid cells. The only cells suitable for the XPRT test are AS52 cells containing the bacterial xprt (or gpt) transgene (from which the hprt gene was deleted).
The new OECD TG 490 (2015) describes two distinct in vitro mammalian gene mutation assays using the thymidine kinase (tk) locus and requiring two specific tk heterozygous cells lines: L5178Y tk+/-3.7.2C cells for the mouse lymphoma assay (MLA) and TK6 tk+/- cells for the TK6 assay. The autosomal and heterozygous nature of the thymidine kinase gene in the two cell lines enables the detection of cells deficient in the enzyme thymidine kinase following mutation from tk+/- to tk-/-.
It is important to consider that different mutation spectra are detected by the different mutation endpoints assessed. The non-autosomal location of the hprt gene (X-chromosome) means that the types of mutations detected in this assay are point mutations, including base pair substitutions and frameshift mutations resulting from small insertions and deletions. Whereas, the autosomal location of the transgenic xprt, tk, or gpt locus allows the detection of large deletions not readily detected at the hemizygous hprt locus on X-chromosomes. Genetic events detected using the tk locus include both gene mutations (point mutations, frameshift mutations, small deletions) and large deletions.
The transgenic rodent mutation assay (OECD TG 488, 2020) is the only assay capable of measuring gene mutation in virtually all tissues in vivo. Specific details on the rodent transgenic mutation reporter assays are reviewed in Lambert et al. (2005, 2009). The transgenic reporter genes are used for detection of gene mutations and/or chromosomal deletions and rearrangements resulting in DNA size changes (the latter specifically in the lacZ plasmid and Spi- test models) induced in vivo by test substances (OECD, 2009, OECD, 2011; Lambert et al., 2005). Briefly, transgenic rodents (mouse or rat) are exposed to the chemical agent sub-chronically. Following a manifestation period, genomic DNA is extracted from tissues, transgenes are rescued from genomic DNA, and transfected into bacteria where the mutant frequency is measured using specific selection systems.
The Pig-a (phosphatidylinositol glycan, Class A) gene on the X chromosome codes for a catalytic subunit of the N-acetylglucosamine transferase complex that is involved in glycosylphosphatidyl inositol (GPI) cell surface anchor synthesis. Cells lacking GPI anchors, or GPI-anchored cell surface proteins are predominantly due to mutations in the Pig-a gene. Thus, flow cytometry of red blood cells expressing or not expressing the Pig-a gene has been developed for mutation analysis in blood cells from humans, rats, mice, and monkeys. The assay is described in detail in Dobrovolsky et al. (2010). Development of an OECD guideline for the Pig-a assay is underway. In addition, experiments determining precisely what proportion of cells expressing the Pig-a mutant phenotype have mutations in the Pig-a gene are in progress (e.g., Nicklas et al., 2015, Drobovolsky et al., 2015). A recent paper indicates that the majority of CD48 deficient cells from 7,12-dimethylbenz[a]anthracene-treated rats (78%) are indeed due to mutation in Pig-a (Drobovolsky et al., 2015).
Germ cells: Tandem repeat mutations can be measured in bone marrow, sperm, and other tissues using single-molecule PCR. This approach has been applied most frequently to measure repeat mutations occurring in sperm DNA. Isolation of sperm DNA is as described above for the transgenic rodent mutation assay, and analysis of tandem repeats is done using electrophoresis for size analysis of allele length using single-molecule PCR. For expanded simple tandem repeat this involved agarose gel electrophoresis and Southern blotting, whereas for microsatellites sizing is done by capillary electrophoresis. Detailed methodologies for this approach are found in Yauk et al. (2002) and Beal et al. (2015).
Mutations in rodent sperm can also be measured using the transgenic reporter model (OECD TG 488, 2020). A description of the approach is found within this published TG. Further modifications to this protocol have been made as of 2022 for the analysis of germ cells. Detailed methodology for detecting mutant frequency arising in spermatogonia is described in Douglas et al. (1995), O'Brien et al. (2013); and O'Brien et al. (2014). Briefly, male mice are exposed to the mutagen and killed at varying times post-exposure to evaluate effects on different phases of spermatogenesis. Sperm are collected from the vas deferens or caudal epididymis (the latter preferred). Modified protocols have been developed for extraction of DNA from sperm.
A similar transgenic assay can be used in transgenic medaka (Norris and Winn, 2010).
Please note, gene mutations that occur in somatic cells in vivo (OECD Test. No. 488, 2020) or in vitro (OECD Test No. 476: In vitro Mammalian Cell Gene Mutation Test, 2016), or in bacterial cells (i.e., OECD Test No. 471, 2020) can be used as an indicator that mutations in male pre-meiotic germ cells may occur for a particular agent (sensitivity and specificity of other assays for male germ cell effects is given in Waters et al., 1994). However, given the very unique biological features of spermatogenesis relative to other cell types, known exceptions to this rule, and the small database on which this is based, inferring results from somatic cell or bacterial tests to male pre-meiotic germ cells must be done with caution. That mutational assays in somatic cells may predict mutations in germ cells has not been rigorously tested empirically (Singer and Yauk, 2010). The IWGT working group on germ cells specifically addressed this gap in knowledge in their report (Yauk et al., 2015) and recommended that additional research address this issue. Mutations can be directly measured in humans (and other species) through the application of next-generation sequencing. Although single-molecule approaches are growing in prevalence, the most robust approach to measure mutation using next-generation sequencing today requires clonal expansion of the mutation to a sizable proportion (e.g., sequencing tumours; Shen et al., 2015), or analysis of families to identify germline derived mutations (reviewed in Campbell and Eichler, 2013; Adewoye et al., 2015).
Please refer to the table below for additional details and methodologies for measuring mutations.
Assay Name | References | Description | OECD Approved Assay
Assorted Gene Loci Mutation Assays | Tindall et al., 1989; Kruger et al., 2015 | After exposure to a chemical/mutagen, mutations can be measured by the ability of exposed cells to form colonies in the presence of specific compounds that would normally inhibit colony growth; Usually only cells -/- for the gene of interest are able to form colonies | N/A
TK Mutation Assay | Yamamoto et al., 2017; Liber et al., 1982; Lloyd and Kidd, 2012 | After exposure to a chemical/mutagen, mutations are detected at the thymidine kinase (TK) loci of L5178Y wild-type mouse lymphoma TK (+/-) cells by measuring resistance to lethaltriflurothymidine (TFT); Only TK-/- cells are able to form colonies | Yes (No. 490)
HPRT Mutation Assay | Ayres et al., 2006; Parry and Parry, 2012 | Similar to TK Mutation Assay above, X-linked HPRT mutations produced in response to chemical/mutagen exposure can be measured through colony formation in the presence of 6-TG or 8-azoguanine; Only HPRT-/- cells are able to form colonies | Yes (No. 476)
Salmonella Mutagenicity Test (Ames Test) | OECD, 1997 | After exposure to a chemical/mutagen, point mutations are detected by analyzing the growth capacity of different bacterial strains in the presence and absence of various metabolic activation systems | Yes (No. 471)
PIG-A / PIG-O Assay | Kruger et al., 2015; Nakamura, 2012; Chikura, 2019 | After exposure to a chemical/mutagen, mutations in PIG-A or PIG-O (which decrease the biosynthesis of the glycosylphosphatidylinositol (GPI) anchor protein) are assessed by the colony-forming capabilities of cells after in vitro exposure, or by flow cytometry of blood samples after in vivo exposure | N/A
Single Molecule PCR | Kraytsberg & Khrapko, 2005; Yauk, 2002 | This PCR technique uses a single DNA template, and is often employed for detection of mutations in microsatellites, recombination studies, and generation of polonies | N/A
ACB-PCR | Myers et al., 2014 (Textbook, pg 345-363); Banda et al., 2013; Banda et al., 2015; Parsons et al., 2017 | Using this PCR technique, single base pair substitution mutations within oncogenes or tumour suppressor genes can be detected by selectively amplifying specific point mutations within an allele and selectively blocking amplification of the wild-type allele | N/A
Transgenic Rodent Mutation Assay | OECD 2013; Lambert 2005; Lambert 2009 | This in vivo test detects gene mutations using transgenic rodents that possess transgenes and reporter genes; After in vivo exposure to a chemical/mutagen, the transgenes are analyzed by transfecting bacteria with the reporter gene and examining the resulting phenotype | Yes (No. 488)
Conditionally inducible transgenic mouse models | Parsons 2018 (Review) | Inducible mutations linked to fluorescent tags are introduced into transgenic mice; Upon exposure of the transgenic mice to an inducing agent, the presence and functional assessment of the mutations can be easily ascertained due to expression of the linked fluorescent tags | N/A
Error-Corrected Next Generation Sequencing (NGS) | Salk 2018 (Review) | This technique detects rare subclonal mutations within a pool of heterogeneous DNA samples through the application of new error-correction strategies to NGS; At present, few laboratories in the world are capable of doing this, but commercial services are becoming available (e.g., Duplex sequencing at TwinStrand BioSciences) | N/A

Taxonomic applicability:
Taxonomic applicability: Mutations can occur in any organism and in any cell type, and are the fundamental material of evolution. The test guidelines described above range from analysis from prokaryotes, to rodents, to human cells in vitro. Mutations have been measured in virtually every human tissue sampled in vivo.
Life stage applicability: This key event is not life stage specific as all stages of life have DNA that can be mutated; however, baseline levels of mutations are seen to increase with age (Slebos et al., 2004; Kirkwood, 1989).
Sex applicability: This key event is not sex specific as both sexes undergo mutations. Males have a higher mutation rate than females (Hedrick, 2007).
Evidence for perturbation by a stressor: Many studies demonstrate that increased mutations can occur as a result of ionizing radiation (Sankaranarayanan & Nikjoo, 2015; Russell et al., 1957; Winegar et al., 1994; Gossen et al., 1995).

References:
Adewoye, A.B. et al. (2015), "The genome-wide effects of ionizing radiation on mutation induction in the mammalian germline", Nat. Commu., 6:6684. Doi: 10.1038/ncomms7684.
Ayres, M. F. et al. (2006), “Low doses of gamma ionizing radiation increase hprt mutant frequencies of TK6 cells without triggering the mutator phenotype pathway”, Genetics and Molecular Biology. 2(3): 558-561. Doi:10.1590/S1415-4757200600030002.
Banda M, Recio L, and Parsons BL. (2013), “ACB-PCR measurement of spontaneous and furan-induced H-ras codon 61 CAA to CTA and CAA to AAA mutation in B6C3F1 mouse liver”, Environ Mol Mutagen. 54(8):659-67. Doi:10.1002/em.21808.
Banda, M. et al. (2015), “Quantification of Kras mutant fraction in the lung DNA of mice exposed to aerosolized particulate vanadium pentoxide by inhalation”, Mutat Res Genet Toxicol Environ Mutagen. 789-790:53-60. Doi: 10.1016/j.mrgentox.2015.07.003
Campbell, C.D. & E.E. Eichler (2013), "Properties and rates of germline mutations in humans", Trends Genet., 29(10): 575-84. Doi: 10.1016/j.tig.2013.04.005
Chakarov, S. et al. (2014), “DNA damage and mutation. Types of DNA damage”, BioDiscovery, Vol.11, Pensoft Publishers, Sofia, https://doi.org/10.7750/BIODISCOVERY.2014.11.1.
Chikura, S. et al. (2019), “Standard protocol for the total red blood cell Pig-a assay used in the interlaboratory trial organized by the Mammalian Mutagenicity Study Group of the Japanese Environmental Mutagen Society”, Genes Environ. 27:41-5. Doi: 10.1186/s41021-019-0121-z.
Dobrovolsky, V.N. et al. (2015), "CD48-deficient T-lymphocytes from DMBA-treated rats have de novo mutations in the endogenous Pig-a gene. CD48-Deficient T-Lymphocytes from DMBA-Treated Rats Have De Novo Mutations in the Endogenous Pig-a Gene", Environ. Mol. Mutagen., (6): 674-683. Doi: 10.1002/em.21959.
Douglas, G.R. et al. (1995), "Temporal and molecular characteristics of mutations induced by ethylnitrosourea in germ cells isolated from seminiferous tubules and in spermatozoa of lacZ transgenic mice", Proceedings of the National Academy of Sciences of the United States of America, 92(16): 7485-7489. Doi: 10.1073/pnas.92.16.7485.
Gossen, J.A. et al. (1995), "Spontaneous and X-ray-induced deletion mutations in a LacZ plasmid-based transgenic mouse model", Mutation Research, 331/1, Elsevier, Amsterdam, https://doi.org/10.1016/0027-5107(95)00055-N.
Hedrick, P.W. (2007), “Sex: Differences In Mutation, Recombination, Selection, Gene Flow, And Genetic Drift”, Evolution, Vol.61/12, Wiley, Hoboken, https://doi.org/10.1111/j.1558-5646.2007.00250.x.
Kirkwood, T.B.L. (1989), “DNA, mutations and aging”, Mutation Research, Vol.219/1, Elsevier B.V., Amsterdam, https://doi.org/10.1016/0921-8734(89)90035-0
Kraytsberg,Y. & Khrapko, K. (2005), “Single-molecule PCR: an artifact-free PCR approach for the analysis of somatic mutations”, Expert Rev Mol Diagn. 5(5):809-15. Doi: 10.1586/14737159.5.5.809.
Krüger, T. C., Hofmann, M., & Hartwig, A. (2015), “The in vitro PIG-A gene mutation assay: mutagenicity testing via flow cytometry based on the glycosylphosphatidylinositol (GPI) status of TK6 cells”, Arch Toxicol. 89(12), 2429-43. Doi: 10.1007/s00204-014-1413-5.
Lambert, I.B. et al. (2005), "Detailed review of transgenic rodent mutation assays", Mutat Res., 590(1-3):1-280. Doi: 10.1016/j.mrrev.2005.04.002.
Liber, L. H., & Thilly, G. W. (1982), “Mutation assay at the thymidine kinase locus in diploid human lymphoblasts”, Mutation Research. 94: 467-485. Doi:10.1016/0027-5107(82)90308-6.
Lloyd, M., & Kidd, D. (2012), “The Mouse Lymphoma Assay. In: Parry J., Parry E. (eds) Genetic Toxicology, Methods in Molecular Biology (Methods and Protocols), 817. Springer, New York, NY.
Myers, M. B. et al., (2014), “ACB-PCR Quantification of Somatic Oncomutation”, Molecular Toxicology Protocols, Methods in Molecular Biology. DOI: 10.1007/978-1-62703-739-6_27
Nakamura, J. et al., (2012), “Detection of PIGO-deficient cells using proaerolysin: a valuable tool to investigate mechanisms of mutagenesis in the DT40 cell system”, PLoS One.7(3): e33563. Doi:10.1371/journal.pone.0033563.
Nicklas, J.A., E.W. Carter and R.J. Albertini (2015), "Both PIGA and PIGL mutations cause GPI-a deficient isolates in the Tk6 cell line", Environ. Mol. Mutagen., 6(8):663-73. Doi: 10.1002/em.21953.
Norris, M.B. and R.N. Winn (2010), "Isolated spermatozoa as indicators of mutations transmitted to progeny", Mutat Res., 688(1-2): 36–40. Doi: 10.1016/j.mrfmmm.2010.02.008.
O'Brien, J.M. et al.(2013), "No evidence for transgenerational genomic instability in the F1 or F2 descendants of Muta™Mouse males exposed to N-ethyl-N-nitrosourea", Mutat. Res., 741-742:11-7. Doi: 10.1016/j.mrfmmm.2013.02.004.
O'Brien, J.M. et al. (2014), "Transgenic rodent assay for quanitifying male germ cell mutation frequency", Journal of Visual Experimentation, Aug 6;(90). Doi: 10.3791/51576.
O’Brien, J.M. et al. (2015), "Sublinear response in lacZ mutant frequency of Muta™ Mouse spermatogonial stem cells after low dose subchronic exposure to N-ethyl-N-nitrosourea", Environ. Mol. Mutagen., 6(4): 347-355. Doi: 10.1002/em.21932.
OECD (2020), Test No. 471: Bacterial Reverse Mutation Test, OECD Guidelines for the Testing of Chemicals, Section 4, OECD Publishing, Paris.
OECD (2016), Test No. 476: In vitro Mammalian Cell Gene Mutation Test, OECD Guidelines for the Testing of Chemicals, Section 4, OECD Publishing, Paris.
OECD (2009), Detailed Review Paper on Transgenic Rodent Mutation Assays, Series on Testing and Assessment, N° 103, ENV/JM/MONO 7, OECD, Paris.
OECD (2020), Test No. 488: Transgenic Rodent Somatic and Germ Cell Gene Mutation Assays, OECD Guidelines for the Testing of Chemicals, Section 4, OECD Publishing, Paris.
OECD (2016), Test. No. 490: In vitro mammalian cell gene mutation mutation tests using the thymidine kinase gene, OECD Guidelines for the Testing of Chemicals, Section 4, OECD Publishing, Paris.
OECD Guidelines for the Testing of Chemicals, Section 4, OECD Publishing, Paris.
Parry MJ, & Parry ME. 2012. Genetic Toxicology Principles and Methods. Humana Press. Springer Protocols.
Parsons BL, McKim KL, Myers MB. 2017. Variation in organ-specific PIK3CA and KRAS mutant levels in normal human tissues correlates with mutation prevalence in corresponding carcinomas. Environ Mol Mutagen. 58(7):466-476. Doi: 10.1002/em.22110.
Parsons BL. Multiclonal tumor origin: Evidence and implications. Mutat Res. 2018. 777:1-18. doi: 10.1016/j.mrrev.2018.05.001.
Russell, W.L. et al. (1957), "Radiation Dose Rate and Mutation Frequency.", Science, Vol.128/3338, American Association for the Advancement of Science, Washington, https://doi.org/10.1126/science.128.3338.1546.
Salk JJ, Schmitt MW, &Loeb LA. (2018), “Enhancing the accuracy of next-generation sequencing for detecting rare and subclonal mutations”, Nat Rev Genet. 19(5):269-285. Doi: 10.1038/nrg.2017.117.
Sankaranarayanan, K. & H. Nikjoo (2015), "Genome-based, mechanism-driven computational modeling of risks of ionizing radiation: The next frontier in genetic risk estimation?", Mutation Research, Vol.764, Elsevier, Amsterdam, https://doi.org/10.1016/j.mrrev.2014.12.003.
Shen, T., S.H. Pajaro-Van de Stadt, N.C. Yeat and J.C. Lin (2015), "Clinical applications of next generation sequencing in cancer: from panels, to exomes, to genomes" Front. Genet., 6: 215. Doi: 10.3389/fgene.2015.00215.
Singer, T.M. and C.L. Yauk CL (2010), "Germ cell mutagens: risk assessment challenges in the 21st century", Environ. Mol. Mutagen., 51(8-9): 919-928. Doi: 10.1002/em.20613.
Slebos, R.J.C. et al. (2004), “Mini-and microsatellite mutations in children from Chernobyl accident cleanup workers”, Mutation Research/Genetic Toxicology and Environmental Mutagenesis, Vol.559/1-2, Elsevier, Amsterdam, https://doi.org/10.1016/j.mrgentox.2004.01.003.
Tindall, R. K., & Stankowski Jr., F. L. (1989), “Molecular analysis of spontaneous mutations at the GPT locus in Chinese hamster ovary (AS52) cells”, Mutation Research, 220, 241-53. Doi: 10.1016/0165-1110(89)90028-6.
Waters, M.D. et al. (1994), "The performance of short-term tests in identifying potential germ cell mutagens: a qualitative and quantitative analysis", Mutat. Res., 341(2): 109-31. Doi: 10.1016/0165-1218(94)90093-0.
Winegar, R.A. et al. (1994), "Radiation-induced point mutations, deletions and micronuclei in lacI transgenic mice", Mutation Research, Vol.307/2, Elsevier, Amsterdam, https://doi.org/10.1016/0027-5107(94)90258-5.
Yamamoto, A. et al. (2017), “Radioprotective activity of blackcurrant extract evaluated by in vitro micronucleus and gene mutation assays in TK6 human lymphoblastoid cells”, Genes and Environment. 39: 22. Doi: 10.1186/s41021-017-0082-z.
Yauk, C.L. et al. (2002), "A novel single molecule analysis of spontaneous and radiation-induced mutation at a mouse tandem repeat locus", Mutat. Res., 500(1-2): 147-56. Doi: 10.1016/s0027-5107(02)00005-2.
Yauk, C.L. et al. (2015), "Approaches for Identifying Germ Cell Mutagens: Report of the 2013 IWGT Workshop on Germ Cell Assays", Mutat. Res. Genet. Toxicol. Environ. Mutagen., 783: 36-54. Doi: 10.1016/j.mrgentox.2015.01.008.
Yeat and J.C. Lin. 2015. Clinical applications of next generation sequencing in cancer: from panels, to exomes, to genomes. Front. Genet., 6: 215. Doi: 10.3389/fgene.2015.00215.